EC 2.4.1.109: dolichyl-phosphate-mannose-protein mannosyltransferase (BRENDA) (part 2 of 4)
Reaction: dolichyl D-mannosyl phosphate + protein = dolichyl phosphate + O-D-mannosylprotein

Substrates and products (continued):
- dolichyl phosphate D-mannose + Lys-Pro-Thr-Pro-Tyr -> dolichyl phosphate + O-D-mannosyl-Lys-Pro-Thr-Pro-Tyr; Saccharomyces cerevisiae [Strahl-Bolsinger 1991]
- dolichyl phosphate D-mannose + N-acetyl-SSSSS -> dolichyl phosphate + O-D-mannosyl-N-acetyl-SSSSS (worst substrate); Homo sapiens [Lommel 2011]
- dolichyl phosphate D-mannose + N-acetyl-YASAV -> dolichyl phosphate + O-D-mannosyl-N-acetyl-YASAV; Homo sapiens [Lommel 2011]
- dolichyl phosphate D-mannose + N-acetyl-YATAV -> dolichyl phosphate + O-D-mannosyl-N-acetyl-YATAV (best substrate); Homo sapiens [Lommel 2011]
- dolichyl phosphate D-mannose + N-acetyl-YATAVK-biotin -> dolichyl phosphate + O-D-mannosyl-N-acetyl-YATAVK-biotin (N-acetyl-YATAVK-biotin preferentially reacts with isoform Pmt1p); Homo sapiens [Lommel 2011]
- dolichyl phosphate D-mannose + Pro-Thr-Val -> dolichyl phosphate + O-D-mannosyl-Pro-Thr-Val; Saccharomyces cerevisiae [Strahl-Bolsinger 1991]
- dolichyl phosphate D-mannose + Pro-Tyr-Thr-Val -> dolichyl phosphate + O-D-mannosyl-Pro-Tyr-Thr-Val; Saccharomyces cerevisiae [Strahl-Bolsinger 1991]
- dolichyl phosphate D-mannose + protein -> dolichyl phosphate + O-D-mannosylprotein; Saccharomyces cerevisiae, Candida albicans, Candida albicans 2005 E [Babczinski 1980, Palamarczyk 1980, Immervoll 1995, Weston 1993, Strahl-Bolsinger 1991, Lorenz 1992]
- dolichyl phosphate D-mannose + protein -> dolichyl phosphate + O-D-mannosylprotein (acceptor substrate specificity study); Saccharomyces cerevisiae [Lorenz 1992]
- dolichyl phosphate D-mannose + protein -> dolichyl phosphate + O-D-mannosylprotein (acceptor substrate: human-granulocyte-macrophage colony-stimulating-factor-derived peptide(4-11)); Saccharomyces cerevisiae [Lorenz 1992]
- dolichyl phosphate D-mannose + protein -> dolichyl phosphate + O-D-mannosylprotein (acidic amino acids strongly inhibit acceptor activity, as do glycine and proline residues as amino-terminal and carboxy-terminal neighbours); Saccharomyces cerevisiae [Strahl-Bolsinger 1991]
- dolichyl phosphate D-mannose + protein -> dolichyl phosphate + O-D-mannosylprotein (preferred chain lengthin decreasing order: C100, C80, C55, C35); Saccharomyces cerevisiae [Palamarczyk 1980, Dotson 1995]
- dolichyl phosphate D-mannose + protein -> dolichyl phosphate + O-D-mannosylprotein (strictly stereospecific for the anomeric configuration of phosphoryl-linkage of the donor substrate, a saturated alpha-isoprene unit in the dolichyl moiety is required); Saccharomyces cerevisiae [Dotson 1995]
- dolichyl phosphate D-mannose + protein -> dolichyl phosphate + O-D-mannosylprotein (synthetic peptides based on a mucin-like domain in alpha-dystroglycan. Thr414 of peptide 401-420 and Thr351 of peptide 336-355 are prominently modified by O-mannosylation); Homo sapiens [Manya 2007]
- dolichyl phosphate D-mannose + protein -> dolichyl phosphate + O-D-mannosylprotein (the enzyme transfers mannosyl residues to the hydroxyl of serine or threonine residues); Saccharomyces cerevisiae, Candida albicans, Candida albicans 2005 E [Palamarczyk 1980, Arroyo-Flores 1995, Immervoll 1995, Weston 1993, Strahl-Bolsinger 1991, Lorenz 1992, Dotson 1995, Gentzsch 1995b, Lussier 1995, Gentzsch 1996, Gentzsch 1997]
- dolichyl phosphate D-mannose + protein => dolichyl phosphate + O-D-mannosylprotein; Saccharomyces cerevisiae [Gentzsch 1995a]
- dolichyl phosphate D-mannose + protein => dolichyl phosphate + O-D-mannosylprotein (acceptor substrate: HCl-treated cell wall mannoprotein from Saccharomyces cerevisiae); Saccharomyces cerevisiae [Babczinski 1980]
- dolichyl phosphate D-mannose + protein => dolichyl phosphate + O-D-mannosylprotein (the enzyme transfers mannosyl residues to the hydroxyl of serine or threonine residues); Saccharomyces cerevisiae [Babczinski 1980]
- dolichyl phosphate D-mannose + protein AN5660 -> dolichyl phosphate + O-D-mannosylprotein (triple-hemagglutin-tagged AN5660.3 protein is an ortholog of Wsc1 protein of Saccharomyces cerevisiae, a sensor for cell wall stress, underglycosylation upon AnpmtA and AnpmtC diruption not due to AnpmtB disruption; product: AN5660); Aspergillus nidulans [Goto 2009]
- dolichyl phosphate D-mannose + protein AN5660 the non-glycosylated 32 kDa protein is an ortholog of Wsc family proteins in Saccharomyces cerevisiae, these proteins serve as sensors of stress, such as high temperature and cell wall-perturbing chemicals, S-tagged AN5660 is hypo-glycosylated in the deltapmtA and deltapmtC deletion mutants (target for these isoforms), not in the deltapmtB deletion mutant (no target); products: dolichyl phosphate + O-D-mannosylprotein AN5660; Aspergillus nidulans [Kriangkripipat 2009]
- dolichyl phosphate D-mannose + protein AN5660 the un-glycosylated 32 kDa protein is an ortholog of Wsc family proteins in Saccharomyces cerevisiae, these proteins serve as sensors of stress, such as high temperature and cell wall-perturbing chemicals; products: dolichyl phosphate + O-D-mannosylprotein AN5660; Aspergillus nidulans [Kriangkripipat 2009]
- dolichyl phosphate D-mannose + ribonuclease 2 -> dolichyl phosphate + ribonuclease 2-D-mannose (C-mannosylation activity; product: D-mannose is bound at Trp7 forming a C-C linkage); Rattus norvegicus [Doucey 1998]
- dolichyl phosphate D-mannose + RSPSPSTQ -> dolichyl phosphate + O-D-mannosyl-RSPSPSTQ; Saccharomyces cerevisiae [Gentzsch 1995b]
- dolichyl phosphate D-mannose + Tyr-Ala-Thr-Ala-Val -> dolichyl phosphate + O-D-mannosyl-Tyr-Ala-Thr-Ala-Val; Candida albicans [Weston 1993]
- dolichyl phosphate D-mannose + Tyr-Ala-Thr-Ala-Val -> dolichyl phosphate + O-D-mannosyl-Tyr-Ala-Thr-Ala-Val (wild-type and mutants); Saccharomyces cerevisiae [Gentzsch 1996]
- dolichyl phosphate D-mannose + Tyr-Asn-Leu-Thr-Ser-Val -> dolichyl phosphate + O-D-mannosyl-Tyr-Asn-Leu-Thr-Ser-Val; Saccharomyces cerevisiae [Strahl-Bolsinger 1991]
- dolichyl phosphate D-mannose + Tyr-Asn-Pro-Thr-Ser-Val -> dolichyl phosphate + O-D-mannosyl-Tyr-Asn-Pro-Thr-Ser-Val; Candida albicans, Candida albicans 2005 E, Saccharomyces cerevisiae, Saccharomyces cerevisiae BY4743 [Weston 1993, Strahl-Bolsinger 1991, Hendershot 2002]
- dolichyl phosphate D-mannose + Tyr-Asn-Pro-Thr-Ser-Val-NH2 -> dolichyl phosphate + O-alpha-D-mannosyl-Tyr-Asn-Pro-Thr-Ser-Val-NH2; Saccharomyces cerevisiae [Dotson 1995]
- dolichyl phosphate D-mannose + Tyr-Leu-Thr-Ala-Val -> dolichyl phosphate + O-D-mannosyl-Tyr-Leu-Thr-Ala-Val; Candida albicans [Weston 1993]
- dolichyl phosphate D-mannose + Tyr-Pro-Thr-Ala-Val -> dolichyl phosphate + O-D-mannosyl-Tyr-Pro-Thr-Ala-Val; Candida albicans [Weston 1993]

Metals and ions:
- at 0.5 M KCl pmt4 mutant grows slower than wild-type, at 0.7 M growth inhibition; Cryptococcus neoformans var. neoformans, Cryptococcus neoformans var. grubii [Willger 2009]
- at 1 M MaCl growth inhibition of mutant pmt1 but to a lesser extent than mutant pmt4; Cryptococcus neoformans var. grubii [Willger 2009]
- at 1 M NaCl growth inhibition of mutant pmt1 but to a lesser extent than mutant pmt4; Cryptococcus neoformans var. neoformans [Willger 2009]
- at 1 M NaCl growth inhibition of mutant pmt4; Cryptococcus neoformans var. neoformans, Cryptococcus neoformans var. grubii [Willger 2009]
- Mg2+; Saccharomyces cerevisiae, Rattus norvegicus [Lussier 1995, Doucey 1998]
- Mg2+ (2fold activation); Saccharomyces cerevisiae [Strahl-Bolsinger 1991]
- Mg2+ (Mg2+ or Mn2+ stimulates); Saccharomyces cerevisiae [Babczinski 1980]
- Mg2+ (not required); Candida albicans [Weston 1993]
- Mg2+ (optimal stimulation at 7 mM); Saccharomyces cerevisiae [Babczinski 1980]
- Mg2+ (required, 10 mM); Saccharomyces cerevisiae [Hendershot 2002]
- Mn2+ (Mg2+ or Mn2+ stimulates); Saccharomyces cerevisiae [Babczinski 1980]

Activators (+):
- no effect: Mn2+, Mg2+, Ca2+; Candida albicans [Arroyo-Flores 2004]
- not affected by Triton X-100 up to 0.2%; Saccharomyces cerevisiae [Babczinski 1980]
- deoxycholate (0.025%, stimulates slightly); Saccharomyces cerevisiae [Babczinski 1980]
- EDTA (up to 3fold stimulation); Candida albicans [Arroyo-Flores 2004]
- phosphatidylcholine (stimulates); Candida albicans [Weston 1993]
- phosphatidylglycerol; Candida albicans [Arroyo-Flores 2004]
- phosphatidylinositol; Candida albicans [Arroyo-Flores 2004]

Inhibitors (-):
- cell wall destabilizing agents Congo red, caffeine, and calcofluor white have no effect on the growth of any pmt mutants; Cryptococcus neoformans var. grubii [Willger 2009]
- cell wall destabilizing agents Congo red, caffeine, and calcofluor white have no effect on the growth of any pmt mutants; cell wall destabilizing agents Congo red, caffeine, and calcofluor white have no effect on the growth of any pmt mutants; Cryptococcus neoformans var. neoformans [Willger 2009]
- inhibitor synthesis, overview; inhibitor synthesis, overview; Komagataella pastoris [Nett 2013]
- no inhibition by EDTA; Saccharomyces cerevisiae [Strahl-Bolsinger 1991, Hendershot 2002]
- not affected by Triton X-100 up to 0.2%; Saccharomyces cerevisiae [Babczinski 1980]
- not inhibitory: Mg2+, Mn2+, Ca2+; Candida albicans [Arroyo-Flores 2004]
- 5-[[(3-(1-phenyl-2-hydroxy)ethoxy)-4-(2-phenylethoxy)phenyl]methylene]-4-oxo-2-thioxo-3-thiazolidine acetic acid (i.e. PMTi-3, inhibits PMT enzymes); Komagataella pastoris [Nett 2013]
- 5-[[(3-(1-phenyl-2-hydroxy)ethoxy)-4-(2-phenylethoxy)phenyl]methylene]-4-oxo-2-thioxo-3-thiazolidineacetic acid (i.e. PMTi-3, inhibits PMT enzymes); Komagataella pastoris [Nett 2013]
- 5-[[3,4-bis(phenylmethoxy)phenyl]methylene]-4-oxo-2-thioxo-3-thiazolidine acetic acid (i.e. PMTi-1, inhibits PMT enzymes); Komagataella pastoris [Nett 2013]
- 5-[[3,4-bis(phenylmethoxy)phenyl]methylene]-4-oxo-2-thioxo-3-thiazolidineacetic acid (i.e. PMTi-1, inhibits PMT enzymes); Komagataella pastoris [Nett 2013]
- chymotrypsin (inactivation); Rattus norvegicus [Doucey 1998]
- CuSO4 (10 mM, complete inhibition); Saccharomyces cerevisiae [Hendershot 2002]
- glycerol (at 20% inhibitory); Saccharomyces cerevisiae [Dotson 1995]
- glycerol (at 50% inhibitory); Saccharomyces cerevisiae [Hendershot 2002]
- Mg2+; Saccharomyces cerevisiae [Gentzsch 1995b]
- Mg2+ (above 5 mM); Candida albicans [Weston 1993]
- phosphatidylinositol; Candida albicans [Weston 1993]

KM:
- Km value depends on chain length and alpha-saturation of the acceptor substrate; Saccharomyces cerevisiae [Palamarczyk 1980]
- 0.075 mM for biotin-Tyr-Thr-Ala-Val-NH2; Candida albicans [Weston 1993]
- 0.1 mM for biotin-Tyr-Leu-Ala-Val-NH2; Candida albicans [Weston 1993]
- 0.25 mM for Ac-Tyr-Ala-Thr-Ala-Val-NH2; Candida albicans [Weston 1993]
- 0.4 mM for dolichyl phosphate D-mannose; Saccharomyces cerevisiae [Strahl-Bolsinger 1991]
- 0.63 mM for synthetic peptide based on a mucin-like domain in alpha-dystroglycan (25°C, pH 8.0); Homo sapiens [Manya 2007]
- 0.73 mM for synthetic peptide based on a mucin-like domain in alpha-dystroglycan (25°C, pH 8.0); Homo sapiens [Manya 2007]
- 0.85 mM for biotin-Tyr-Pro-Thr-Ala-Val-NH2; Candida albicans [Weston 1993]
- 1 mM for Tyr-Asn-Pro-Thr-Ser-Val; Saccharomyces cerevisiae [Hendershot 2002]
- 10 mM for RSPSPSTQ (additional enzyme form); Saccharomyces cerevisiae [Gentzsch 1995b]
- 15 mM for Ac-Tyr-Ala-Thr-Ala-Val-NH2 (additional enzyme form); Saccharomyces cerevisiae [Gentzsch 1995b]
- 2 mM for Ac-Tyr-Ala-Thr-Ala-Val-NH2 (PMT1); Saccharomyces cerevisiae [Gentzsch 1995b]
- 2.2 mM for Tyr-Ala-Thr-Ala-Val; Candida albicans [Weston 1993]
- 2.5 mM for Tyr-Leu-Thr-Ala-Val; Candida albicans [Weston 1993]
- 2.96 mM for synthetic peptide based on a mucin-like domain in alpha-dystroglycan (25°C, pH 8.0); Homo sapiens [Manya 2007]
- 2.98 mM for synthetic peptide based on a mucin-like domain in alpha-dystroglycan (25°C, pH 8.0); Homo sapiens [Manya 2007]
- 20 mM for RSPSPSTQ (PMT1); Saccharomyces cerevisiae [Gentzsch 1995b]
- 3.3 mM for Tyr-Asn-Pro-Thr-Ser-Val; Saccharomyces cerevisiae [Strahl-Bolsinger 1991]
- 4.3 mM for Ac-Tyr-Asn-Pro-Thr-Ser-Val-NH2; Candida albicans [Weston 1993]
- 6.7 mM for Ac-Ala-Thr-Ala-NH2; Candida albicans [Weston 1993]
- 7.3 mM for Tyr-Pro-Thr-Ala-Val; Candida albicans [Weston 1993]
- 9.7 mM for synthetic peptide based on a mucin-like domain in alpha-dystroglycan (25°C, pH 8.0); Homo sapiens [Manya 2007]

Specific activity:
- assay development on microtiter plates; Saccharomyces cerevisiae [Hendershot 2002]
- specific activity of the additional enzyme form is 7fold higher than that of PMT1, substrate Ac-YNPTSV-NH2; Saccharomyces cerevisiae [Gentzsch 1995b]
- wild-type and deletion mutants; Saccharomyces cerevisiae [Girrbach 2000]
- 0.0000012 µmol/min/mg (substrate YNPTSV); Candida albicans [Weston 1993]
- 0.0000677 µmol/min/mg (partially purified enzyme); Saccharomyces cerevisiae [Strahl-Bolsinger 1991]
- 0.00057 µmol/min/mg (partially purified enzyme); Saccharomyces cerevisiae [Babczinski 1980]
- 0.0035 µmol/min/mg (partially purified enzyme); Saccharomyces cerevisiae [Dotson 1995]

Function:
- cell wall composition of wild-type strain and the Pmt1DELTA311-902 mutant strain, overview; Beauveria bassiana [He 2017]
- evolution (PMT family members are conserved throughout the fungal and animal kingdoms. They are further subdivided into the PMT1, PMT2, and PMT4 subfamilies, which include transferases closely related to Saccharomyces cerevisiae Pmt1p, Pmt2p, and Pmt4p, respectively. In fungi, at least one member of each subfamily is present, whereas in animals only PMT2 and PMT4 subfamily members are conserved. In Saccharomyces, Pmt1p, Pmt2p, and Pmt4p account for the major transferase activities although at least six PMTs (Pmt1p-Pmt6p) are present); Saccharomyces cerevisiae [Loibl 2013]
- evolution (the enzyme is a member of the protein-O-mannosyltransferase (PMT) family. Pichia pastoris has five PMT genes. Based on sequence homology, the PMTs can be grouped into three subfamilies, with both PMT1 and PMT2 subfamilies possessing two members each (PMT1 and PMT5, and PMT2 and PMT6, respectively). The remaining subfamily, PMT4, has only one member, PMT4. PMT1 and PMT2 each play a significant role in O-glycosylation); Komagataella pastoris [Nett 2013]
- malfunction (AnpmtA + AnpmtB double disruptant is viable but slow growing with morphological characteristics cumulative of single disruptants); Aspergillus nidulans [Goto 2009]
- malfunction (AnpmtA + AnpmtB double disruptant is viable but slow growing with morphological characteristics cumulative of single disruptants, hyperglycosylation of specific target proteins); Aspergillus nidulans [Goto 2009]
- malfunction (AnpmtB disruptant shows wild-type colony formation at 30°C, slightly repressed growth at 42°C, conidiation reduced to about 50%, hyperbranching of hyphae (defect in polarity maintenance)); Aspergillus nidulans [Goto 2009]
- malfunction (PMT2 knockout, and to a lesser extent a PMT1 knockout, in addition to a reduction in O-glycan site occupancy also leads to shortened O-glycan chain lengths); Komagataella pastoris [Nett 2013]
- malfunction (defects in O-mannosylation are associated with muscular dystrophies (dystroglycanopathies)); Drosophila melanogaster [Nakamura 2010]
- malfunction (dystroglycanopathies (muscular dystrophy due to abnormal glycosylation of alpha-dystroglycan) such as the severe Walker-Warburg syndrome (brain and eye abnormalities, mild limb girdle muscular dystrophy)); Homo sapiens [Lommel 2010a]
- malfunction (loss of the O-mannosyltransferase is associated with a reduced formation frequency of the invasive structure, the appressorium, combined with a loss in the ability to penetrate the plant cuticle); Ustilago maydis [Fernandez-Alvarez 2010]
- malfunction (mutation in either one of the complex forming enzymes can lead to Walker-Warburg syndrome, a congenital muscular dystrophy with abnormal neuronal migration); Homo sapiens [Manya 2009]
- malfunction (pmt4 deletion mutant with strong reduction in appressorium formation, the few formed appressoria lack the capacity to penetrate the plant cuticle, reduced pathogenicity, no effects on vegetative growth or mating, normal polar growth of infectious hyphae); Ustilago maydis [Fernandez-Alvarez 2009]
- malfunction (pmtC disruptant with highest growth repression, swollen, frequently branched hyphae, no conidia formation, recovery of hyphal structures in the presence of osmotic stabilizers, enables conidiophore and conidia production (abnormal and fewer) at 42°C); Aspergillus nidulans [Goto 2009]
- malfunction (the lack of C-terminal Pmt1 MIR-containing region affects transcriptomes, altering the transcription of genes involved in asexual development, e.g. transcription patterns of seven conidiation-associated genes flbA-flbD, fluG, hyd1, and hyd2. Loss of the enzyme's C-terminal Pmt1 MIR-containing region affects mannosylation of the cell wall proteins. The Pmt1DELTA311-902 cells show significant increases in lectin binding when probed with either the ConA or the JAL lectins as compared with the wild-type strain. Increased binding of the WGA lectin is also detected or Pmt1delta311-902 cells, but no obvious difference in reactivity with GNL between the wild-type and Pmt1delta311-902 cells. The mutant shows altered conidial yield, conidial germination, hydrophobicity and adhesion. Phenotypes, overview. Hyphal bodies isolated from insects infected with Pmt1DELTA311-902 cells are elongated and significantly longer than their wild-type counterparts. In addition, hyphal branching is seen in numerous cells, a phenomenon rarely detected in wild-type (and complemented strain) samples); Beauveria bassiana [He 2017]
- malfunction (virulence of the human fungal pathogen causing meningoencephalitis depends on extracellular factors including the O-glycosylation of proteins); Cryptococcus neoformans var. neoformans, Cryptococcus neoformans var. grubii [Willger 2009]
- malfunction single enzyme deletion mutants are viable, at elevated temperatures they show cell wall-associated defects and increased sensitivity to cell wall-perturbing agents, and defects in developmental patterning, partial restoration of wild-type growth with the osmotic sorbitol; Aspergillus nidulans [Kriangkripipat 2009]
- metabolism (a complex of protein O-mannosyltransferase 1 and 2 catalyzes the initial step of O-mannosyl glycan biosynthesis); Homo sapiens [Manya 2009]
- metabolism (isoforms POMT1 and POMT2 catalyze the initial step of O-mannosyl glycan biosynthesis); Homo sapiens [Manya 2009]
- metabolism (protein O-mannosyltransferase 1 (POMT1) and its homolog, POMT2, are responsible for the catalysis of the first step in O-mannosyl glycan synthesis); Homo sapiens [Akasaka-Manya 2011]
- physiological function (AnpmtB, hyphal development and differentiation, polarity maintenance); Aspergillus nidulans [Goto 2009]
- physiological function (AnpmtC, hyphal development and differentiation, maintenance of cell wall integrity); Aspergillus nidulans [Goto 2009]
- physiological function (Dol-P-beta-Man:protein alpha-mannosyltransferases are initiating the essential protein O-mannosylation of secretory and membrane proteins in the endoplasmic reticulum. Pmt1p-loop1 is crucial for cross-linking of the photoreactive peptide); Saccharomyces cerevisiae [Loibl 2013]
- physiological function (O-glycosylation of proteins); Cryptococcus neoformans var. neoformans, Cryptococcus neoformans var. grubii [Willger 2009]
- physiological function (O-mannosylation can modulate the ligand-binding activity of alpha-dystroglycan); Drosophila melanogaster [Nakamura 2010]
- physiological function (O-mannosylation is essential for virulence of the fungus); Ustilago maydis [Fernandez-Alvarez 2010]
- physiological function (fungal morphology and conidia formation); Aspergillus nidulans [Goto 2009]
- physiological function (pmt4 is important for pathogenesis (appressorium formation and penetration)); Ustilago maydis [Fernandez-Alvarez 2009]
- physiological function (protein O-mannosylation in fungi is initiated at the endoplasmic reticulum by a family of protein-O-mannosyltransferases that transfer mannose from dolichyl phosphate-activated mannose to serine or threonine residues of proteins entering the endoplasmic reticulum); Komagataella pastoris [Nett 2013]
- physiological function (the C-terminal Pmt1 MIR-containing region affects transcriptomes. Requirement of the C-terminal Pmt1 MIR containing region on Pmt1 O-mannosyltransferase enzyme activity in vivo. The C-terminal MIR-containing domain of Pmt1 is involved in cell wall integrity, cell surface characteristics, and cell adhesion. But the Pmt1 C-terminus domain containing the MIR motifs is dispensable for fungal virulence); Beauveria bassiana [He 2017]
- physiological function (the Pmt1p-Pmt2p complex participates in endoplasmic reticulum protein quality control. The Pmt1p-Pmt2p complex is required for the fast endoplasmic reticulum exit of wild-type substrate Gas1p); Saccharomyces cerevisiae [Goder 2011]
- physiological function role in cell wall integrity pathway and developmental patterning by providing spatial cues; Aspergillus nidulans [Kriangkripipat 2009]

Expression:
- no change in expression of either isoform upon growth in nutrient rich medium at 30 and 37°C, with additional salt stress or under capsule-inducing conditions, expression is not unregulated due to deficiency in one other isoform; Cryptococcus neoformans var. neoformans, Cryptococcus neoformans var. grubii [Willger 2009]

Localisation:
- cell wall; Beauveria bassiana [He 2017]
- endoplasmic reticulum; Saccharomyces cerevisiae, Cryptococcus neoformans, Homo sapiens, Cryptococcus neoformans var. neoformans, Cryptococcus neoformans var. grubii, Mus musculus, Komagataella pastoris [Strahl-Bolsinger 1991, Olson 2007, Manya 2009, Willger 2009, Lommel 2011, Lommel 2010b, Nett 2013]
- endoplasmic reticulum (Pmt1p membrane topology); Saccharomyces cerevisiae [Loibl 2013]
- endoplasmic reticulum (integral membrane protein); Saccharomyces cerevisiae [Girrbach 2000]
- endoplasmic reticulum (many proteins are O-mannosylated inside the endoplasmic reticulum by an O-mannosyltransferase, the Pmt1p-Pmt2p complex); Saccharomyces cerevisiae [Goder 2011]
- membrane; Saccharomyces cerevisiae, Candida albicans, Rattus norvegicus [Palamarczyk 1980, Arroyo-Flores 1995, Immervoll 1995, Weston 1993, Strahl-Bolsinger 1991, Lorenz 1992, Dotson 1995, Gentzsch 1995a, Gentzsch 1995b, Doucey 1998, Hendershot 2002, Loibl 2013]
- membrane (a membrane protein); Homo sapiens [Lommel 2011]
- membrane (bound); Saccharomyces cerevisiae [Babczinski 1980]
- membrane (integral, multiple transmembranal domains); Saccharomyces cerevisiae [Lussier 1995, Girrbach 2000]
- membrane (transmembrane helical structure); Beauveria bassiana [He 2017]
- microsome; Candida albicans, Saccharomyces cerevisiae, Rattus norvegicus, Drosophila melanogaster, Homo sapiens [Weston 1993, Dotson 1995, Doucey 1998, Nakamura 2010, Akasaka-Manya 2011]
- spheroplast; Saccharomyces cerevisiae [Hendershot 2002]

Source tissue:
- blood; Homo sapiens [Lommel 2010a]
- brain; Mus musculus [Lommel 2010b]
- brain (Pomt1 and Pomt2 mRNA are coexpressed in neurons (dentate gyrus and CA1-CA3 region of the hippocampus and cerebellar Purkinje cells)); Rattus norvegicus [Manya 2006]
- conidium (aerial); Beauveria bassiana [He 2017]
- embryo; Mus musculus [Lommel 2010b]
- embryo (sPomt2, but not tPomt2, is prominently expressed in mouse embryos in the tissues that are most severely affected in Walker-Warburg syndrome (developing muscle, eye, and brain)); Mus musculus [Lommel 2008]
- epididymis; Mus musculus [Lommel 2010b]
- eye; Mus musculus [Lommel 2010b]
- fibroblast (dermal); Homo sapiens [Lommel 2010a]
- germ cell (tPOMT2 is restricted to the acrosome of male germ cells and is not involved in the biosynthesis of O-mannosyl glycans in vivo. tPOMT2 is highly conserved among mammals, including humans, suggesting a crucial function that is distinct from sPOMT2); Mus musculus [Lommel 2008]
- glioma cell (of brain with subarachnoid spread. Distinct POMT1 alterations may contribute to a functional impairment of protein-omannosyltransferase activity. In individual tumor specimens selective alterations of the POMT1 gene may be compatible with clonal evolution of distinct sublocations); Homo sapiens [Snoei 2009]
- heart; Rattus norvegicus, Mus musculus [Manya 2006, Lommel 2010b]
- HEK-293 cell; Homo sapiens [Manya 2007]
- HEK-293T cell (human embryonic kidney); Homo sapiens [Manya 2009]
- kidney; Rattus norvegicus [Manya 2006]
- kidney (highest activity); Mus musculus [Lommel 2010b]
- larva; Drosophila melanogaster [Nakamura 2010]
- liver; Rattus norvegicus, Mus musculus [Doucey 1998, Manya 2006, Lommel 2010b]
- lung; Rattus norvegicus, Mus musculus [Manya 2006, Lommel 2010b]
- lymphoblast (lymphoblast-based enzymatic assays are accurate and useful methods to select patients harbouring POMT1 and POMT2 mutations among those with a suspected or confirmed alpha-dystroglycanopathy); Homo sapiens [Manya 2008]
- mycelium; Beauveria bassiana [He 2017]
- neuroglioma cell (with subarachnoid spread. Distinct POMT1 alterations may contribute to a functional impairment of protein-O-mannosyltransferase activity. In individual tumor specimens selective alterations of the POMT1 gene may be compatible with clonal evolution of distinct sublocations); Homo sapiens [Snoei 2009]
- ovary; Mus musculus [Lommel 2010b]
- pancreas; Mus musculus [Lommel 2010b]
- prostate; Mus musculus [Lommel 2010b]
- skeletal muscle; Rattus norvegicus [Manya 2006]
- skeletal muscle (lowest activity); Mus musculus [Lommel 2010b]
- smooth muscle; Mus musculus [Lommel 2010b]
- spleen (lowest expression); Mus musculus [Lommel 2010b]
- submaxillary gland; Mus musculus [Lommel 2010b]
- testis (Pomt1 is most strongly expressed in testis); Rattus norvegicus [Manya 2006]
- testis (Pomt2 is most strongly expressed in testis); Rattus norvegicus [Manya 2006]
- testis (highest expression); Mus musculus [Lommel 2010b]
- testis (in testis both POMT2 isoforms are stably expressed. In contrast to tPOMT2, which is restricted to developing spermatogenic cells, sPOMT2 is present in nonspermatogenic cells. sPOMT2POMT1 complexes catalyze mannosyltransfer in adult somatic tissues and testis); Mus musculus [Lommel 2008]
- thymus; Mus musculus [Lommel 2010b]
- thyroid; Mus musculus [Lommel 2010b]
- uterus; Mus musculus [Lommel 2010b]

References:
[Babczinski 1980] Babczinski, P.; Haselbeck, A.; Tanner, W. Yeast mannosyl transferases requiring dolichyl phosphate and dolichyl phosphate mannose as substrate. Partial purification and characterization of the solubilized enzyme (1980), Eur. J. Biochem., 105, 509-515.
[Palamarczyk 1980] Palamarczyk, G.; Lehle, L.; Mankowski, T.; Chojnacki, T.; Tanner, W. Specificity of solubilized yeast glycosyl transferases for polyprenyl derivatives (1980), Eur. J. Biochem., 105, 517-523.
[Arroyo-Flores 1995] Arroyo-Flores, B.L.; Calvo-Mendez, C.; Flores-Carreon, A.; Lopez-Romero, E. Biosynthesis of glycoproteins in Candida albicans: activity of dolichol phosphate mannose synthase and protein mannosylation in a mixed membrane fraction (1995), Microbiology, 141, 2289-2294.
[Immervoll 1995] Immervoll, T.; Gentzsch, M.; Tanner, W. PMT3 and PMT4, two new members of the protein-O-mannosyltransferase gene family of Saccharomyces cerevisiae (1995), Yeast, 11, 1345-1351.
[Weston 1993] Weston, A.; Nassau, P.M.; Henley, C.; Marriott, M.S. Protein O-mannosylation in Candida albicans. Determination of the amino acid sequences of peptide acceptors for protein O-mannosyltransferase (1993), Eur. J. Biochem., 215, 845-849.
[Strahl-Bolsinger 1991] Strahl-Bolsinger, S.; Tanner, W. Protein O-glycosylation in Saccharomyces cerevisiae. Purification and characterization of the dolichyl-phosphate-D-mannose-protein O-D-mannosyltransferase (1991), Eur. J. Biochem., 196, 185-190.
[Lorenz 1992] Lorenz, C.; Strahl-Bolsinger, S.; Ernst, J.F. Specific in vitro O-glycosylation of human granulocyte-macrophage colony-stimulating-factor-derived peptides by O-glycosyltransferases of yeast and rat liver cells (1992), Eur. J. Biochem., 205, 1163-1167.
[Dotson 1995] Dotson, S.B.; Rush, J.S.; Ricketts, A.D.; Waechter, C.J. Mannosylphosphoryldolichol-mediated O-mannosylation of yeast glycoproteins: stereospecificity and recognition of the alpha-isoprene unit by a purified mannosyltransferase (1995), Arch. Biochem. Biophys., 316, 773-779.
[Gentzsch 1995a] Gentzsch, M.; Immervoll, T.; Tanner, W. Protein O-glycosylation in Saccharomyces cerevisiae: the protein O-mannosyltransferases Pmt1p and Pmt2p function as heterodimer (1995), FEBS Lett., 377, 128-130.
[Gentzsch 1995b] Gentzsch, M.; Strahl-Bolsinger, S.; Tanner, W. A new Dol-P-Man:protein O-D-mannosyltransferase activity from Saccharomyces cerevisiae (1995), Glycobiology, 5, 77-82.
[Lussier 1995] Lussier, M.; Gentzsch, M.; Sdicu, A.M.; Bussey, H.; Tanner, W. Protein O-glycosylation in yeast. The PMT2 gene specifies a second protein O-mannosyltransferase that functions in addition to the PMT-1 encoded activity (1995), J. Biol. Chem., 270, 2770-2775.
[Gentzsch 1996] Gentzsch, M.; Tanner, W. The PMT gene family: protein O-glycosylation in Saccharomyces cerevisiae is vital (1996), EMBO J., 15, 5752-5759.
[Gentzsch 1997] Gentzsch, M.; Tanner, W. Protein-O-glycosylation in yeast: protein-specific mannosyltransferases (1997), Glycobiology, 7, 481-486.
[Doucey 1998] Doucey, M.A.; Hess, D.; Cacan, R.; Hofsteenge, J. Protein C-mannosylation is enzyme-catalysed and uses dolichyl-phosphate-mannose as a precursor (1998), Mol. Biol. Cell, 9, 291-300.
[Girrbach 2000] Girrbach, V.; Zeller, T.; Priesmeier, M.; Strahl-Bolsinger, S. Structure-function analysis of the dolichyl phosphate-mannose:protein O-mannosyltransferase ScPmt1p (2000), J. Biol. Chem., 275, 19288-19296.
[Hendershot 2002] Hendershot, L.L.; Aeed, P.A.; Kezdy, F.J.; Elhammer, A.P. An efficient assay for dolichyl phosphate-mannose: protein O-mannosyltransferase (2002), Anal. Biochem., 307, 273-279.
[Arroyo-Flores 2004] Arroyo-Flores, B.L.; Calvo-Mendez, C.; Flores-Carreon, A.; Lopez-Romero, E. Partial purification and characterization of a mannosyltransferase involved in O-linked mannosylation of glycoproteins in Candida albicans (2004), Antonie van Leeuwenhoek, 85, 199-207.
[Olson 2007] Olson, G.M.; Fox, D.S.; Wang, P.; Alspaugh, J.A.; Buchanan, K.L. Role of protein O-mannosyltransferase Pmt4 in the morphogenesis and virulence of Cryptococcus neoformans (2007), Eukaryot. Cell, 6, 222-234.
[Manya 2006] Manya, H.; Chiba, A.; Margolis, R.U.; Endo, T. Molecular cloning and characterization of rat Pomt1 and Pomt2 (2006), Glycobiology, 16, 863-873.
[Manya 2007] Manya, H.; Suzuki, T.; Akasaka-Manya, K.; Ishida, H.K.; Mizuno, M.; Suzuki, Y.; Inazu, T.; Dohmae, N.; Endo, T. Regulation of mammalian protein O-mannosylation: Preferential amino acid sequence for O-mannose modification (2007), J. Biol. Chem., 282, 20200-20206.
[Lommel 2008] Lommel, M.; Willer, T.; Strahl, S. POMT2, a key enzyme in Walker-Warburg syndrome: somatic sPOMT2, but not testis-specific tPOMT2, is crucial for mannosyltransferase activity in vivo (2008), Glycobiology, 18, 615-625.
[Manya 2008] Manya, H.; Bouchet, C.; Yanagisawa, A.; Vuillaumier-Barrot, S.; Quijano-Roy, S.; Suzuki, Y.; Maugenre, S.; Richard, P.; Inazu, T.; Merlini, L.; Romero, N.B.; Leturcq, F.; Bezier, I.; Topaloglu, H.; Estournet, B.; Seta, N.; Endo, T.; Guicheney, P. Protein O-mannosyltransferase activities in lymphoblasts from patients with alpha-dystroglycanopathies (2008), Neuromuscul. Disord., 18, 45-51.
[Snoei 2009] Snoei, J.; Urbach, H.; Engels, G.; Fassunke, J.; von Lehe, M.; Becker, A.J.; Majores, M. Genetic alterations of protein-o-mannosyltransferase-1 in glioneuronal and glial brain tumors with subarachnoid spread (2009), Neuropathology, 29, 116-124.
[Goto 2009] Goto, M.; Harada, Y.; Oka, T.; Matsumoto, S.; Takegawa, K.; Furukawa, K. Protein O-mannosyltransferases B and C support hyphal development and differentiation in Aspergillus nidulans (2009), Eukaryot. Cell, 8, 1465-1474.
[Kriangkripipat 2009] Kriangkripipat, T.; Momany, M. Aspergillus nidulans protein O-mannosyltransferases play roles in cell wall integrity and developmental patterning (2009), Eukaryot. Cell, 8, 1475-1485.
[Nakamura 2010] Nakamura, N.; Stalnaker, S.H.; Lyalin, D.; Lavrova, O.; Wells, L.; Panin, V.M. Drosophila Dystroglycan is a target of O-mannosyltransferase activity of two protein O-mannosyltransferases, Rotated Abdomen and Twisted (2010), Glycobiology, 20, 381-394.
[Manya 2009] Manya, H.; Akasaka-Manya, K.; Nakajima, A.; Kawakita, M.; Endo, T. Role of N-glycans in maintaining the activity of protein O-mannosyltransferases POMT1 and POMT2 (2009), J. Biochem., 147, 337-344.
[Lommel 2010a] Lommel, M.; Cirak, S.; Willer, T.; Hermann, R.; Uyanik, G.; van Bokhoven, H.; Koerner, C.; Voit, T.; Bari?, I.; Hehr, U.; Strahl, S. Correlation of enzyme activity and clinical phenotype in POMT1-associated dystroglycanopathies (2010), Neurology, 74, 157-164.
[Fernandez-Alvarez 2009] Fernandez-Alvarez, A.; Elias-Villalobos, A.; Ibeas, J.I. The O-mannosyltransferase PMT4 is essential for normal appressorium formation and penetration in Ustilago maydis (2009), Plant Cell, 21, 3397-3412.
[Fernandez-Alvarez 2010] Fernandez-Alvarez, A.; Elias-Villalobos, A.; Ibeas, J.I. The requirement for protein O-mannosylation for Ustilago maydis virulence seems to be linked to intrinsic aspects of the infection process rather than an altered plant response (2010), Plant Signal. Behav., 5, 412-4.
[Willger 2009] Willger, S.D.; Ernst, J.F.; Alspaugh, J.A.; Lengeler, K.B. Characterization of the PMT gene family in Cryptococcus neoformans (2009), PLoS ONE, 4, e6321.
[Akasaka-Manya 2011] Akasaka-Manya, K.; Manya, H.; Hayashi, M.; Endo, T. Different roles of the two components of human protein O-mannosyltransferase, POMT1 and POMT2 (2011), Biochem. Biophys. Res. Commun., 411, 721-725.
[Lommel 2011] Lommel, M.; Schott, A.; Jank, T.; Hofmann, V.; Strahl, S. A conserved acidic motif is crucial for enzymatic activity of protein O-mannosyltransferases (2011), J. Biol. Chem., 286, 39768-39775.
[Goder 2011] Goder, V.; Melero, A. Protein O-mannosyltransferases participate in ER protein quality control (2011), J. Cell Sci., 124, 144-153.
[Lommel 2010b] Lommel, M.; Willer, T.; Cruces, J.; Strahl, S. POMT1 is essential for protein O-mannosylation in mammals (2010), Methods Enzymol., 479, 323-342.
[Loibl 2013] Loibl, M.; Strahl, S. Photoaffinity labeling of protein O-mannosyltransferases of the PMT1/PMT2 subfamily (2013), Methods Mol. Biol., 1022, 107-117.
[Nett 2013] Nett, J.H.; Cook, W.J.; Chen, M.T.; Davidson, R.C.; Bobrowicz, P.; Kett, W.; Brevnova, E.; Potgieter, T.I.; Mellon, M.T.; Prinz, B.; Choi, B.K.; Zha, D.; Burnina, I.; Bukowski, J.T.; Du, M.; Wildt, S.; Hamilton, S.R. Characterization of the Pichia pastoris protein-O-mannosyltransferase gene family (2013), PLoS ONE, 8, e68325.
[He 2017] He, Z.; Luo, L.; Keyhani, N.O.; Yu, X.; Ying, S.; Zhang, Y. The C-terminal MIR-containing region in the Pmt1 O-mannosyltransferase restrains sporulation and is dispensable for virulence in Beauveria bassiana (2017), Appl. Microbiol. Biotechnol., 101, 1143-1161 .